Reaction: Extracellular lipopolysaccharide group O:60 with a very long O antigen polysaccharide (MNXM1092180) [side 1] = Extracellular lipopolysaccharide group O:60 with a very long O antigen polysaccharide (MNXM1092180) [side 2]
Mass and charge balanced. Transport between compartments.
Compounds:
- Extracellular lipopolysaccharide group O:60 with a very long O antigen polysaccharide (MNXM1092180; biggM:LPS60_VL)

The same reaction in each source database:
- BiGG: Extracellular lipopolysaccharide group O:60 with a very long O antigen polysaccharide [model boundary] = Extracellular lipopolysaccharide group O:60 with a very long O antigen polysaccharide [extracellular]
- BiGG: Extracellular lipopolysaccharide group O:60 with a very long O antigen polysaccharide [extracellular] = Extracellular lipopolysaccharide group O:60 with a very long O antigen polysaccharide [periplasm]

Names: Lipopolysaccharide with a very long O-antigenconsisting of 15 repeat unitsgroup O:60 export; Lipopolysaccharide with very long O-antigen consisting of 100 repeat units group O:60 lpt translocase via ATP binding cassette

Source identifiers: BiGG EX_LPS60_VL_e, BiGG LPS60TVL
MetaNetX MNXR156560
